Regulon: HutC regulon
Species: Enterobacter sp. 638
Database: RegPrecise 3
Biological process: Histidine utilization
Effector: cis-Urocanic acid
Regulator family: GntR/Others
Regulator locus tag: Ent638_1262
Regulog: HutC - Enterobacteriales
Regulator type: Transcription factor
Regulation mode: repressor
Size: 5 genes in 2 operons
Method: comparative genomics reconstruction; positions are relative to the first gene's start codon

Regulated operons:
Operon hutU-hutH
  Site: GGGGTTGTCTATACAAGTAT at -58 (score 4.9)
  hutU (Ent638_1263): Urocanate hydratase (EC 4.2.1.49)
  hutH (Ent638_1264): Histidine ammonia-lyase (EC 4.3.1.3)
Operon hutI-hutG2-hutC
  Site: ATAAATGTCTATACAACTCA at -4 (score 4.9)
  hutI (Ent638_1260): Imidazolonepropionase (EC 3.5.2.7)
  hutG2 (Ent638_1261): Formiminoglutamase (EC 3.5.3.8)
  hutC (Ent638_1262): Histidine utilization repressor, GntR family
